Pathway figure: Regulation of lipid metabolism in cancer cells
Paper: Lipid metabolism reprogramming and its potential targets in cancer. Chunming Cheng, et al. Cancer Commun (Lond). 2018;38:27. PMC5993136, Fig. 1
Automatic matches of the figure's words to Homo sapiens gene names (unchecked): CD36, MTOR, SCAP, FASN, DGAT1, DGAT2, ACSS2, TG, SLC25A1, ACLY, ACAT1, HMGCR, ABCA1, LDLR

Caption: Regulation of lipid metabolism in cancer cells. In cancer cells, glucose uptake and glycolysis are markedly up-regulated by RTKs via the PI3K/Akt/mTOR signaling pathway, generating large amounts of pyruvate. Pyruvate is converted to lactate and it also enters the mitochondria, where it forms citrate, which is transported by SLC25A1 from the mitochondria into the cytoplasm, where the citrate serves as a precursor for de novo synthesis of fatty acids and cholesterol. Glutamine can also enter into mitochondria and participate in energy production and lipid synthesis. Acetate is converted to acetyl-CoA by the ACSS2 enzyme, serving as another source of lipid synthesis. Glucose participates in the HBP to form glycans that will be added to proteins during glycosylation. Oncogenic EGFR signaling increases N-glycosylation of SCAP, which activates SREBP-1 and -2 [, ], which ultimately up-regulate expression of enzymes in lipogenesis pathways and expression of LDLR. The enzyme up-regulation promotes fatty acid and cholesterol synthesis, while the LDLR up-regulation increases cholesterol uptake []. The microRNA miRNA-29 regulates the SCAP/SREBP pathway via a novel negative feedback loop []. The transporter CD36 brings fatty acids into cancer cells. When cellular fatty acids and cholesterol are in excess, they can be converted to TG and CE by the enzymes DGAT1/2 and SOAT1/ACAT1, forming LDs. When present in excess, cholesterol can be converted to 22- or 27-hydroxycholesterol, which activate LXR to up-regulate ABCA1 expression, promoting cholesterol efflux. ABCA1 ATP-binding cassette transporters A, ACC acetyl-CoA carboxylase, ACLY ATP citrate lyase, ACSS2 acetyl-CoA synthetase 2, DGAT1/2 diacylglycerol O-acyltransferase 1/2, FAs fatty acids, FASN fatty acid synthase, HBP hexosamine biosynthesis pathway, HMGCR 3-hydroxy-3-methylglutaryl-CoA reductase, HMGCS 3-hydroxy-3-methylglutaryl-CoA synthase, LD lipid droplet, LDLR low-density lipoprotein receptor, LXR liver X receptor, RTKs oncogenic tyrosine kinase receptors, SCAP SREBP cleavage-activating protein, SCD1 stearoyl-CoA desaturase 1, SLC25A1 solute carrier family 25 member 1, SOAT1 (also known as ACAT1) sterol O-acyltransferase, SREBPs sterol regulatory element-binding proteins, TG/CE triglycerides/cholesteryl esters
